Pathway figure: Human replication protein Cdc6 prevents mitosis through a checkpoint mechanism that implicates Chk1
Paper: Human replication protein Cdc6 prevents mitosis through a checkpoint mechanism that implicates Chk1. Lorena Clay-Farrace, et al. EMBO J. 2003 Feb 3;22(3):704-712. PMC140731, F6
Text mining of the figure suggests these Homo sapiens genes: ATR, MATK, RPA3, CDC25C, CDK1, CDT1, CDC25A, CDC25B, RPA1, RPA2

Caption: Fig. 6. Model for potential checkpoint function of HuCdc6. Ongoing DNA replication is monitored either by proteins at the replication fork, including ATR, or by soluble factors, including HuCdc6. ATR and HuCdc6 might work in parallel pathways, both leading to the activation of Chk1 and consequent inactivation of Cdc25. The major role of the ATR pathway would be in response to stalled replication forks. Chk1 may also increase the activity of Wee1 that further prevents the activation of MPF.
